MNXR155218: reaction in the MetaNetX namespace

Reaction: Sn-glycerol-3-phosphate + CTP = Cyclic 2,3-bisphospho-D-glycerate + diphosphate
Not balanced or not checked.
Compounds:
- Sn-glycerol-3-phosphate (MNXM1094126; biggM:sng3p)
- CTP (MNXM1103718; chebi:37563), C9H12N3O14P3, charge -4, SMILES NC1=NC(=O)N([C@@H]2O[C@H](COP(=O)([O-])OP(=O)([O-])OP(=O)([O-])[O-])[C@@H](O)[C@H]2O)C=C1
- Cyclic 2,3-bisphospho-D-glycerate (MNXM1103517; biggM:cdpg)
- diphosphate (MNXM11; chebi:33019), HO7P2, charge -3, SMILES [H]OP(=O)([O-])OP(=O)([O-])[O-]

The same reaction in each source database:
- BiGG CG3P: Diphosphate + Cyclic 2,3-bisphospho-D-glycerate = CTP C9H12N3O14P3 + H+ + Sn-glycerol-3-phosphate
